Pathway: L-tryptophan degradation via kynurenine pathway
Organism: Drosophila grimshawi (Hawaiian fruit fly) (Idiomyia grimshawi)

Class: Amino-acid degradation

Sub-pathway: L-kynurenine from L-tryptophan
Step 1 of 2: Tryptophan 2,3-dioxygenase, gene v, UniProt B4JKK1, EC 1.13.11.11
  L-tryptophan + O2 = N-formyl-L-kynurenine [RHEA:24536]
  Cofactors: heme
  Evidence for the pathway: by sequence model
